Candidate Homo sapiens genes, from OCR of the figure and alias matching: CD47, KRAS, MYC, CD36

Caption: Illustrates the mechanisms of metabolic regulation in tumor immune evasion. Tumor cells and immune cells adapt to the tumor microenvironment by modifying their metabolic programs in response to conditions such as hypoxia and nutrient deprivation. a Tumor oncogenic signaling pathways and transcription factors play a crucial role in regulating the expression of immune checkpoint molecules and genes associated with glycolysis, ultimately contributing to tumor immune evasion. Additionally, metabolites can directly influence the expression of immunosuppressive molecules. b Dysfunctions in immune cells may arise due to alterations in metabolites. The upregulation of glycolysis in tumor cells affects the expression levels of MHC-I and PD-L1 proteins, while glucose deprivation and increased lactate levels inhibit the function of NK and CD8+ T cells but enhance the suppressive activity of Treg cells within the tumor microenvironment. c A competition in glutamine metabolism is observed in the tumor microenvironment, where enhanced arginine-sensing mechanisms support the survival of T cells. Furthermore, lactate produced by tumors can induce macrophages to shift towards the M2 phenotype, potentially leading to arginine deprivation in T cells and NK cells. d Tumor immune cells display distinct metabolic characteristics, with Treg cells and M2 macrophages maintaining their suppressive function facilitated by fatty acid transporters like CD36, while the presence of fatty acids hinders the effector function and viability of CD8+ T cells. In this context, black arrows represent promotion, while black bars symbolize inhibition. This figure was created using Figdraw
Paper: Cold and hot tumors: from molecular mechanisms to targeted therapy. Bo Wu, et al. Signal Transduct Target Ther. 2024;9(NA). PMC11491057, F4
Pathway figure: Illustrates the mechanisms of metabolic regulation in tumor immune evasion
